Organism: Mus musculus
Source: miRTarBase
Content: experimentally tested microRNA to target interactions; genes are those of the organism named

Repressed targets with strong evidence (1):
- Tnfrsf11a (tumor necrosis factor receptor superfamily, member 11a, NFKB activator): Flow, Luciferase reporter assay, Microarray; PMID 23821519

Weak evidence from HITS-CLIP聽, PMID 24038734 (2):
- Cask (calcium/calmodulin dependent serine protein kinase)
- Pxdn (peroxidasin)

microRNA: hsa-miR-503-5p
